Heme A biosynthesis in Methylorubrum populi (strain ATCC BAA-705 / NCIMB 13946 / BJ001) (Methylobacterium populi)

Class: Porphyrin-containing compound metabolism

Sub-pathway: heme A from heme O
Step 1 of 1: Heme A synthase, gene ctaA (Mpop_1632), UniProt B1ZGD8, EC 1.17.99.9
  Fe(II)-heme o + 2 A + H2O => Fe(II)-heme a + 2 AH2 [RHEA:63388]
  Cofactors: heme b
  Location: Cell membrane; Multi-pass membrane protein
  Function: Catalyzes the conversion of heme O to heme A by two successive hydroxylations of the methyl group at C8. The first hydroxylation forms heme I, the second hydroxylation results in an unstable dihydroxymethyl group, which spontaneously dehydrates, resulting in the formyl group of heme A.
  Evidence for the pathway: by sequence model
